Reactions and enzymes of one metabolic pathway
1. 4-Hydroxybenzoyl-CoA + H2O = 4-hydroxybenzoate + CoA
   enzyme: palmitoyl-CoA hydrolase (EC 3.1.2.2) [Homo sapiens ACOT11, ACOT13, ACOT1, ACOT2, ACOT4, ACOT8, ACOT9, BAAT, ACOT7, MBLAC2, PLA2G6, PPT1; Mus musculus Acot11, Acot13, Acot1, Acot2, Acot3, Acot5, Acot8, Acot9, Baat, Acot7, Mblac2, Pla2g6; Saccharomyces cerevisiae S288C TES1; Escherichia coli K-12 tesA; Arabidopsis thaliana ACH2]; acyl-CoA hydrolase (EC 3.1.2.20) [Saccharomyces cerevisiae S288C ATF1; Escherichia coli K-12 tesB, yigI; Arabidopsis thaliana CNTE1, ACH2]; 4-hydroxybenzoyl-CoA thioesterase (EC 3.1.2.23)
   note: natural substrates
   ids: KEGG R01301; MetaCyc 3.1.2.23-RXN; SABIO-RK 1516; BRENDA BR2508
2. 4-hydroxybenzoyl-CoA + acetyl-CoA = 3-(4-hydroxyphenyl)-3-oxo-propanoyl-CoA + coenzyme A
   enzyme: acetyl-CoA C-acyltransferase (EC 2.3.1.16) [Homo sapiens HADHB, SCP2, ACAA1, ACAA2; Mus musculus Hadhb, Scp2, Acaa1a, Acaa1b, Acaa2; Saccharomyces cerevisiae S288C POT1; Escherichia coli K-12 fadA, fadI; Arabidopsis thaliana KAT1, PED1, KAT5; Bacillus subtilis subsp. subtilis str. 168 fadA]
   note: natural substrates
   ids: MetaCyc RXN-11246
3. ATP + 4-coumarate + CoA = AMP + diphosphate + 4-coumaroyl-CoA
   enzyme: 4-coumarate-CoA ligase (EC 6.2.1.12) [Arabidopsis thaliana 4CL1, 4CL2, 4CL3, 4CL4, 4CLL1, 4CLL2, 4CLL3, 4CLL6, 4CLL8]; medium-chain acyl-CoA ligase (EC 6.2.1.2) [Homo sapiens ACSM2A, ACSM2B, ACSF2, ACSL3, ACSL6, ACSM1, ACSM3, ACSM4, ACSM5, ACSM6; Mus musculus Acsf2, Acsl3, Acsl6, Acsm1, Acsm2, Acsm3, Acsm4, Acsm5; Arabidopsis thaliana AAE11, AAE7]; phenylacetate-CoA ligase (EC 6.2.1.30) [Escherichia coli K-12 paaK]
   note: natural substrates
   ids: KEGG R01616; MetaCyc 4-COUMARATE--COA-LIGASE-RXN; SABIO-RK 1761; BRENDA BR63
4. (E)-4-coumaroyl-CoA + H2O = 3S-(4-hydroxyphenyl)-3-hydroxy-propanoyl-CoA
   enzyme: no enzyme assigned
   note: natural substrates
   ids: MetaCyc RXN-11244
5. 3S-(4-hydroxyphenyl)-3-hydroxy-propanoyl-CoA + NAD+ = 3-(4-hydroxyphenyl)-3-oxo-propanoyl-CoA + NADH + H+
   enzyme: 3-hydroxyacyl-CoA dehydrogenase (EC 1.1.1.35) [Homo sapiens EHHADH, HSD17B10, HADH; Mus musculus Ehhadh, Hsd17b10, Hadh; Escherichia coli K-12 fadB, fadJ; Arabidopsis thaliana AIM1, MFP2; Bacillus subtilis subsp. subtilis str. 168 fadN]
   note: natural substrates
   ids: MetaCyc RXN-11245
Gene names in square brackets are Swiss-Prot proteins with that EC number.

Pathway: 4-hydroxybenzoate biosynthesis III (plants) (MetaCyc pathway; reactions matched in BKMS-react)